Organism: Homo sapiens
Source: DisGeNet, disease

Members (12):
1. ACAN, CDKN1A, COL3A1, DCN, DUX4, ELN, FRG1, GSTT2, HSPA1B, HSPA4, LUM, SMCHD1

Category: Muscular Dystrophy, Facioscapulohumeral